Organism: Pseudomonas entomophila (strain DSM 28517 / CCUG 61470 / CECT 7985 / L48)

Sub-pathway: L-isoleucine from 2-oxobutanoate
Step 2 of 4: Ketol-acid reductoisomerase (NADP(+)), gene ilvC (PSEEN4709), UniProt Q1I4R5, EC 1.1.1.86
  (2R)-2,3-dihydroxy-3-methylbutanoate + NADP(+) = (2S)-2-acetolactate + NADPH + H(+) [RHEA:22068]
  (2R,3R)-2,3-dihydroxy-3-methylpentanoate + NADP(+) = (S)-2-ethyl-2-hydroxy-3-oxobutanoate + NADPH + H(+) [RHEA:13493]
  Cofactors: Mg(2+)
  Function: Involved in the biosynthesis of branched-chain amino acids (BCAA). Catalyzes an alkyl-migration followed by a ketol-acid reduction of (S)-2-acetolactate (S2AL) to yield (R)-2,3-dihydroxy-isovalerate. In the isomerase reaction, S2AL is rearranged via a Mg-dependent methyl migration to produce 3-hydroxy-3-methyl-2-ketobutyrate (HMKB). In the reductase reaction, this 2-ketoacid undergoes a metal-dependent reduction by NADPH to yield (R)-2,3-dihydroxy-isovalerate.
  Evidence for the pathway: by sequence model
Step 3 of 4: Dihydroxy-acid dehydratase, gene ilvD (PSEEN0282), UniProt Q1IGF7, EC 4.2.1.9
  (2R)-2,3-dihydroxy-3-methylbutanoate => 3-methyl-2-oxobutanoate + H2O [RHEA:24809]
  (2R,3R)-2,3-dihydroxy-3-methylpentanoate => (S)-3-methyl-2-oxopentanoate + H2O [RHEA:27694]
  Cofactors: [2Fe-2S] cluster, Mg(2+)
  Evidence for the pathway: by sequence model

Pathway: L-isoleucine biosynthesis (amino-acid biosynthesis) in Pseudomonas entomophila (strain DSM 28517 / CCUG 61470 / CECT 7985 / L48).
